stearate biosynthesis II (bacteria and plants)

Organisms with evidence: Arabidopsis thaliana, Brassica napus, Spinacia oleracea
Source: PlantCyc 17.0

Steps:
1. a palmitoyl-[acp] + a malonyl-[acp] + H+ => a 3-oxooctadecanoyl-[acp] + CO2 + ACP (EC 2.3.1.41; RXN-9632)
   enzyme: 3-ketostearoyl-[acp] synthase [Arabidopsis thaliana], encoded by KASII (AT1G74960); located in plastid stroma; evidence: PMID 12148534. Note: Plant chloroplasts have three isoforms of ketoacyl-[acp] synthase, encoded by KASI, KASII and KAS III. KAS III is important for the initial condensation, and accepts only uses (C2)-CoA compounds. KAS I is responsible for further chain elongation up to 14-carbon, and thus is responsible for the synthesis of a palmitoyl-[acp]. KAS II condenses a palmitoyl-[acp] with malonyl-ACP to form a stearoyl-[acp]. While KAS I and KAS II use beta-ketoacyl-[acp] as the priming unit, KAS III uses acetyl-CoA. The Arabidopsis mitochondrion is also capable of fatty acid synthesis. The single mitochondrial KAS performs all three types of condensation reactions found in chloroplast. The fab1 mutant of Arabidopsis is partially deficient in activity of beta-ketoacyl-[acyl carrier protein] synthase II (KASII). This defect results in increased levels of 16:0 fatty acid and is associated with damage and death of the mutants at low temperature. Transformation of fab1 plants with a cDNA from Brassica napus encoding a KAS II enzyme resulted in complementation of both mutant phenotypes. The fab1 mutation is a single nucleotide change in Arabidopsis KAS2 that results in a Leu337Phe substitution.
2. a 3-oxooctadecanoyl-[acp] + NADPH + H+ => a (3R)-3-hydroxyoctadecanoyl-[acp] + NADP+ (EC 1.1.1.100; RXN-9633)
   enzyme: (R)-3-hydroxystearoyl-[acyl-carrier-protein]:NADP+ oxidoreductase [Arabidopsis thaliana], encoded by AT1G24360; evidence: PMID 1575676. Note: cDNA clones encoding the fatty-acid- biosynthetic enzyme 3-oxoacyl-[acyl-carrier-protein] reductase, chloroplastic were isolated from an Arabidopsis thaliana leaf library. The N-terminal end of the coding region shows features typical of a stromal-targeting plastid-transit peptide. The deduced amino acid sequences have 41% and 55% identity respectively with the nodG-gene product of Rhizobium meliloti, one of the host-specific genes that restrict infectivity of this bacterium to a small range of host plants.
3. a (3R)-3-hydroxyoctadecanoyl-[acp] => a (2E)-octadec-2-enoyl-[acp] + H2O (EC 4.2.1.59; RXN-9634)
   no enzyme is linked to this step in the database
4. a (2E)-octadec-2-enoyl-[acp] + NADH + H+ => a stearoyl-[acp] + NAD+ (EC 1.3.1.9; RXN-9635)
   enzyme: enoyl-[acp] reductase [Brassica napus], gene not recorded (protein enoyl-[acyl-carrier-protein] reductase [NADH], chloroplastic); evidence: PMID 7075600, 6756317, 1912503. Note: Enoyl-[acp] reductase enzymes catalyze the final step in the fatty acid elongation cycle. The enzymes from animals utilize NADPH exclusively, and are specific for the A-form (EC 1.3.1.39). The yeast enzyme is also specific for NADPH, but requires the B-form (EC 1.3.1.10). The enzyme from E. coli can utilize either the B-form of NADPH (EC 1.3.1.10) or NADH (EC 1.3.1.9). Plants appear to have multiple enzymes that can utilize either NADH or NADPH, but only the NADH-dependent enzymes have been characterized so far. Plant enoyl-ACP reductases have been purified from several plants, including avocado mesocarp, spinach leaves and Brassica napus (rape seed) seeds [PMID 3732599, 2194572]. Two forms of enoyl-ACP reductase have been described (type I and type II) which differ with respect to the preferred hydrogen donor (NADPH or NADH) and substrate specificity. The native Brassica napus NADH-specific enoyl-ACP reductase has been purified to near homogeneity and was shown to consist of four identical subunits with a molecular mass of 34 kDa. The enzyme was purified again in 1991, and this time the protein was sequenced, and the sequence was used to locate a gene. The gene was expressed in E. coli, and activity was verified. Southern hybridizations showed that Brassica napus contains two pairs of related enoyl-[acp] reductase genes derived from the two distinct genes found in both its ancestors, Brassica oleracea and B. campestris.
5. a stearoyl-[acp] + H2O => stearate + ACP + H+ (EC 3.1.2.14; RXN-9548)
   no enzyme is linked to this step in the database
6. stearate + coenzyme A + ATP => stearoyl-CoA + AMP + pyrophosphate (EC 6.2.1.3; RXN-16380)
   no enzyme is linked to this step in the database

Genes (2): KASII, AT1G24360

Identifier: PWY-5989
Pathway class: Stearate Biosynthesis
Part of: superpathway of fatty acid biosynthesis II (plant)
Linked pathways: a palmitoyl-[acp] -> palmitate biosynthesis II (type II fatty acid synthase); a stearoyl-[acp] -> oleate biosynthesis I (plants)
References: PMID 18506098, 16473891, 15191739, 4831331, 7734968, 8652653

Summary:
Stearate is a saturated fatty acid that occurs in many animal and vegetable fats and oils. It is an important constituent of milk fats, lard, and cocoa and shea butters. Stearate was first described by Michel Eugene Chevreul in 1823, and its name comes from Greek for "hard fat", reflecting the fact that stearate forms a waxy solid. In plants elongation to stearate appears to continue via [acp]-bound intermediates, and stearoyl-[acp] has been detected in many species [PMID 4831331]. The elongation from palmitoyl-[acp] to stearoyl-[acp] is catalyzed by KASII (beta-ketoacyl-[acp] synthase II). Stearoyl-[acp] can be hydrolyzed by acyl-ACP thioesterase enzymes, in which case the free fatty acids are exported to the cytosol [PMID 7734968]. A second route involves acyl-ACP desaturase enzymes, which introduce a double bond in the 9 position of stearoyl-[acp] to generate oleoyl-[acp] (see oleate biosynthesis I (plants)). Since the activity of the desaturase enzymes is often very high, oleate is often the main product of intraplastidial fatty acid synthesis [PMID 8652653].
